Vestitone (cpd00582) in ModelSEED biochemistry

formula C16H14O5, charge 0, mass 286.0; SMILES COc1ccc([C@@H]2COc3cc(O)ccc3C2=O)c(O)c1; InChIKey WQCJOKYOIJVEFN-ZDUSSCGKSA-N

Synonyms: (-)-Vestitone; (-)-vestitone; (3R)-7-hydroxy-3-(2-hydroxy-4-methoxyphenyl)-2,3-dihydro-4H-chromen-4-one; (3R)-vestitol; (3R)-vestitone; 2,3-Dihydro-7-hydroxy-3-(2-hydroxy-4-methoxyphenyl)-4H-1-benzopyran-4-one; 7,2'-Dihydroxy-4'-methoxyisoflavanone

KEGG C00786; MetaCyc VESTITONE; ChEBI 16786

Formed in:
- NADPH + 2 H+ + 2'-Hydroformononetin <=> NADP + Vestitone (rxn04417, EC 1.3.1.45)
- (+)-Medicarpin => Vestitone (rxn04420)
- (-)-Medicarpin => Vestitone (rxn07117)
- DMI => 2 H+ + Vestitone (rxn07551)
Consumed in:
- NADPH + H+ + Vestitone => H2O + NADP + (+)-Medicarpin (rxn02086, EC 1.1.1.246)
- NADPH + H+ + Vestitone => H2O + NADP + (-)-Medicarpin (rxn06278, EC 1.1.1.246)
- NADPH + H+ + Vestitone <=> NADP + DMI (rxn23869, EC 1.1.1.246, 1.1.1.348)